Reaction: NADH + L-xylulose + H(+) = L-arabinitol + NAD(+)
Mass and charge balanced.
Compounds:
- NADH (MNXM10; chebi:57945), C21H27N7O14P2, charge -2, SMILES NC(=O)C1=CN([C@@H]2O[C@H](COP(=O)([O-])OP(=O)([O-])OC[C@H]3O[C@@H](N4C=NC5=C4N=CN=C5N)[C@H](O)[C@@H]3O)[C@@H](O)[C@H]2O)C=CC1
- L-xylulose (MNXM1371095; chebi:17399), C5H10O5, charge 0, SMILES O=C(CO)[C@H](O)[C@@H](O)CO
- H(+) (MNXM1; mnx:PROTON), H, charge 1, SMILES [H+]
- L-arabinitol (MNXM740330; chebi:18403), C5H12O5, charge 0, SMILES OC[C@H](O)C(O)[C@@H](O)CO
- NAD(+) (MNXM8; chebi:57540), C21H26N7O14P2, charge -1, SMILES NC(=O)C1=CC=C[N+]([C@@H]2O[C@H](COP(=O)([O-])OP(=O)([O-])OC[C@H]3O[C@@H](N4C=NC5=C4N=CN=C5N)[C@H](O)[C@@H]3O)[C@@H](O)[C@H]2O)=C1

The same reaction in each source database:
- BiGG: H+ + Nicotinamide adenine dinucleotide - reduced + L-Xylulose = Nicotinamide adenine dinucleotide + L Arabinitol C5H12O5
- MetaCyc: L-arabinitol + NAD+ <=> L-xylulose + NADH + H+
- Rhea: L-arabinitol + NAD(+) = L-xylulose + NADH + H(+)
- SABIO-RK: NAD+ + L-Arabitol = NADH + H+ + L-Xylulose
- VMH: Nicotinamide adenine dinucleotide + L-arabinitol => h + Nicotinamide adenine dinucleotide - reduced + L-xylulose

Names: L-arabinitol 4-dehydrogenase
EC numbers: 1.1.1.12 (L-arabinitol 4-dehydrogenase)
Source identifiers: BiGG ABTD, MetaCyc L-ARABINITOL-4-DEHYDROGENASE-RXN, Rhea 16381, SABIO-RK 1958, VMH ABTD
MetaNetX MNXR198146
